MNXR122552: reaction in the MetaNetX namespace

Reaction: 2-methylpropanoyl-CoA (MNXM1104531) + 11 H(+) (MNXM1) + 2 a malonyl-[acp] (MNXM731939) + 9 NADPH (MNXM738702) = 9 NADP(+) (MNXM5) + 8-Methyl-6-nonenoic acid (MNXM6140) + CoA (MNXM727276) + 2 a soluble [acyl-carrier protein] (MNXM740695) + 5 H2O (WATER)
Mass and charge balanced.
Compounds:
- 2-methylpropanoyl-CoA (MNXM1104531; chebi:57338), C25H38N7O17P3S, charge -4, SMILES CC(C)C(=O)SCCNC(=O)CCNC(=O)[C@H](O)C(C)(C)COP(=O)([O-])OP(=O)([O-])OC[C@H]1O[C@@H](N2C=NC3=C2N=CN=C3N)[C@H](O)[C@@H]1OP(=O)([O-])[O-]
- H(+) (MNXM1; mnx:PROTON), H, charge 1, SMILES [H+]
- a malonyl-[acp] (MNXM731939; metacycM:MALONYL-ACP), C17H26N3O11PS*2, charge -2, SMILES [*]N[C@@H](COP(=O)([O-])OCC(C)(C)[C@@H](O)C(=O)NCCC(=O)NCCSC(=O)CC(=O)[O-])C([*])=O
- NADPH (MNXM738702; chebi:57783), C21H26N7O17P3, charge -4, SMILES NC(=O)C1=CN([C@@H]2O[C@H](COP(=O)([O-])OP(=O)([O-])OC[C@H]3O[C@@H](N4C=NC5=C4N=CN=C5N)[C@H](OP(=O)([O-])[O-])[C@@H]3O)[C@@H](O)[C@H]2O)C=CC1
- NADP(+) (MNXM5; chebi:58349), C21H25N7O17P3, charge -3, SMILES NC(=O)C1=CC=C[N+]([C@@H]2O[C@H](COP(=O)([O-])OP(=O)([O-])OC[C@H]3O[C@@H](N4C=NC5=C4N=CN=C5N)[C@H](OP(=O)([O-])[O-])[C@@H]3O)[C@@H](O)[C@H]2O)=C1
- 8-Methyl-6-nonenoic acid (MNXM6140; chebi:81581), C10H18O2, charge 0, SMILES CC(C)/C=C/CCCCC(=O)O
- CoA (MNXM727276; chebi:57287), C21H32N7O16P3S, charge -4, SMILES CC(C)(COP(=O)([O-])OP(=O)([O-])OC[C@H]1O[C@@H](N2C=NC3=C2N=CN=C3N)[C@H](O)[C@@H]1OP(=O)([O-])[O-])[C@@H](O)C(=O)NCCC(=O)NCCS
- a soluble [acyl-carrier protein] (MNXM740695; metacycM:ACP), C14H25N3O8PS*2, charge -1, SMILES [*]N[C@@H](COP(=O)([O-])OCC(C)(C)[C@@H](O)C(=O)NCCC(=O)NCCS)C([*])=O
- H2O (WATER; mnx:WATER), H2O, charge 0, SMILES [H]O[H]
EC numbers: 2.3.1

The same reaction in each source database:
- MetaCyc RXN-8926: 2 a malonyl-[acp] + isobutanoyl-CoA + 9 NADPH + 10 H+ => (E)-8-methylnon-6-enoate + 2 a soluble [acyl-carrier protein] + coenzyme A + 5 H2O + 9 NADP+
